MNXR145701: magnesium protoporphyrin IX methyltransferase

Reaction: S-adenosyl-L-homocysteine + Magnesium protoporphyrin monomethyl ester = (S)-S-adenosyl-L-methionine + magnesium protoporphyrin
Mass and charge balanced.
EC numbers: 2.1.1.11 (magnesium protoporphyrin IX methyltransferase)

The same reaction in each source database:
- SABIO-RK 3947: S-Adenosyl-L-methionine + Magnesium protoporphyrin = S-Adenosyl-L-homocysteine + Magnesium protoporphyrin monomethyl ester
